Possible Homo sapiens genes, matched automatically to the figure's text: TRAF4, GOLGB1, SNIP1, LAPTM5, CANX, NCOR1, GLUL, SMURF2, SOX13, EEF1G, CTNNB1, SMAD7, RNF11, ERBIN, PPL, DAZAP2, SOX7, MBD1, NUP155, HEYL, FAF1, SMURF1, PIAS3, ETS2, SMAD5, RPS27A, SMAD4, ST13, PPP1CC, PPP1CA, TGM2, FN1, SKI, PSG2, SMAD2, SMAD3, EFEMP1, SP1, FLNA, PPP2R1A

Caption: Protein interaction map around some selected baits in the TGFβ pathway. PBS D and E interactions as well as protein interactions corresponding to the BMP pathway have been excluded from this map for clarity (however, all data are available on the PIMRider visualization platform at http://pim.hybrigenics.com). The following bait proteins were selected to generate a TGFβ network: Smad2, 3, 4, 7, SARA, Smurf2, SnoN, and SNIP1. These are represented in boxes with heavy outlining. Of the 14 proteins selected for further functional validation, the six proteins present in this figure are represented in red. The (+) symbol located in the upper right corner of some boxes indicates that additional partners are not represented in this figure but are visible on the Web site mentioned above.
Paper: Functional Proteomics Mapping of a Human Signaling Pathway. Frédéric Colland, et al. Genome Res. 2004 Jul;14(7):1324-1332. PMC442148, Figure 2
Pathway figure: Protein interaction map around some selected baits in the TGFB pathway
